Relations of Homo sapiens DLGAP5 in Comparative Toxicogenomics Database, through Pathway Commons
Gene-to-gene relations here were derived automatically, often by joining two papers through a shared chemical. They need not mean that one gene acts on the other.

DLGAP5 has its expression controlled by BRCA1 [PMID 25522274].
DLGAP5 is affected by (-)-epigallocatechin 3-gallate [PMID 22079256]; 1-chloro-2,4-dinitrobenzene [PMID 17374397]; 17beta-estradiol [PMID 18310284, 19167446]; 2,2',4,4'-Tetrabromodiphenyl ether [PMID 25614096, 31173147]; 2,3,7,8-tetrachlorodibenzodioxine [PMID 21570461, 22298810, 26377647]; 2-methylcholine [PMID 21179406]; 2-palmitoylglycerol [PMID 37199045]; 4,4'-sulfonyldiphenol [PMID 27685785]; 4-(ethoxymethylene)-2-phenyloxazol-5-one [PMID 17374397]; 5-aza-2'-deoxycytidine [PMID 23300844]; CGP 52608 [PMID 28238834]; Copper [PMID 20971185]; Dasatinib [PMID 20579391]; Enterolactone [PMID 19167446]; FR900359 [PMID 37730182]; L-ascorbic acid [PMID 17639512]; N-Nitrosopyrrolidine [PMID 32234424]; N-methyl-4-phenylpyridinium [PMID 24810058]; Resveratrol [PMID 19167446]; S-(1,2-dichlorovinyl)-L-cysteine [PMID 35811015]; Zinc deficiency [PMID 22171008]; acrylamide [PMID 32763439]; adefovir pivoxil [PMID 25596134]; aflatoxin B1 [PMID 20106945, 32234424]; aflatoxin M1 [PMID 30928695].
DLGAP5 is affected by all-trans-retinoic acid [PMID 33167477]; antimycin A [PMID 33512557]; aristolochic acid A [PMID 33212167]; azathioprine [PMID 22623647]; benzo[a]pyrene [PMID 20064835, 20106945, 21632981, 26238291, 27901495]; benzo[a]pyrene diol epoxide I [PMID 20018196, 20382639]; benzo[e]pyrene [PMID 30157460]; bis(2-chloroethyl) sulfide [PMID 25102026]; bisphenol A [PMID 21786754, 25181051, 29275510, 30816183, 30903817, 30980863 and 1 more]; cadmium atom [PMID 21120746]; cadmium dichloride [PMID 25596134]; caffeine [PMID 35688186]; calcitriol [PMID 21592394]; chloroacetaldehyde [PMID 25596134]; cidofovir anhydrous [PMID 25596134]; cisplatin [PMID 21858171, 23300844, 25596134, 27594783]; clodronic acid [PMID 25596134]; cobalt dichloride [PMID 19320972, 19376846]; copper(II) oxide [PMID 22077320]; copper(II) sulfate [PMID 19549813]; coumarin [PMID 35688186]; coumestrol [PMID 19167446]; cyclosporin A [PMID 20106945, 21632981, 25562108, 25596134]; deguelin [PMID 33512557]; diallyl trisulfide [PMID 34995734].
DLGAP5 is affected by dibutyl phthalate [PMID 36828243]; dicrotophos [PMID 28302478]; doxorubicin [PMID 29803840, 30031762]; ethanol [PMID 29432896]; eugenol [PMID 17374397]; fenpyroximate [PMID 33512557]; folic acid [PMID 24657277]; formaldehyde [PMID 23649840]; genistein [PMID 18847459, 22228119]; hydrogen peroxide [PMID 23410634]; ivermectin [PMID 32959892]; leflunomide [PMID 24136188, 28988120]; lipopolysaccharide [PMID 35811015]; lucanthone [PMID 21148553]; menadione [PMID 20044591, 23410634]; methamphetamine [PMID 25290377]; methapyrilene [PMID 30157460]; methotrexate [PMID 24657277]; palbociclib [PMID 22869556]; paracetamol [PMID 29067470, 33387578]; phytoestrogen [PMID 18310284]; picoxystrobin [PMID 33512557]; piroxicam [PMID 21858171]; potassium chromate [PMID 22079256]; progesterone [PMID 21795739].
DLGAP5 is affected by propanal [PMID 26079696]; quercetin [PMID 17639512, 21632981]; rotenone [PMID 33512557]; silicon dioxide [PMID 25895662]; sodium arsenite [PMID 29301061, 29361514, 30528433]; sulforaphane [PMID 31838189]; sunitinib [PMID 31533062]; tebufenpyrad [PMID 33512557]; tert-butyl hydroperoxide [PMID 23410634]; testosterone [PMID 21592394]; thapsigargin [PMID 22378314]; triclosan [PMID 30510588]; troglitazone [PMID 19140230]; tunicamycin [PMID 22378314, 29453283]; valproic acid [PMID 15901671, 25979313, 27188386, 28001369]; vorinostat [PMID 27188386]; zoledronic acid [PMID 24714768, 25596134].
DLGAP5 is in a complex with RORA.